MIE-A: Direct ligand interaction with nuclear hormone receptors (ERα/ERβ, AR) or interference with steroidogenic enzymes (e.g., CYP19A1) → receptor activation/antagonism or enzyme inhibition. leads to KE1: Altered steroidogenesis (gene/protein level)
Key event relationship 3688, AOP-Wiki
Upstream event: MIE-A: Direct ligand interaction with nuclear hormone receptors (ERα/ERβ, AR) or interference with steroidogenic enzymes (e.g., CYP19A1) → receptor activation/antagonism or enzyme inhibition.
Downstream event: KE1: Altered steroidogenesis (gene/protein level)

Part of:
- organic UV filter and its Photoproducts reproductive toxicity pathways (AOP 616)